Curated chemical-gene interactions, Comparative Toxicogenomics Database
Organism: Rattus norvegicus

The compound results in increased expression of:
- Drd2 (PMID 1351265)

Compound: oxypertine (MeSH C084589)
